Caffeine metabolism (SABIO-RK pathway)

1. S-Adenosyl-L-methionine + Theobromine <-> S-Adenosyl-L-homocysteine + Caffeine
   caffeine synthase (EC 2.1.1.160): Camellia sinensis; Coffea arabica
2. S-Adenosyl-L-methionine + Xanthosine <-> S-Adenosyl-L-homocysteine + 7-Methylxanthosine
   7-methylxanthosine synthase (EC 2.1.1.158): Coffea arabica XMT1 (Q9AVK0)
3. S-Adenosyl-L-methionine + 1,7-Dimethylxanthine <-> S-Adenosyl-L-homocysteine + Caffeine
   caffeine synthase (EC 2.1.1.160): Camellia sinensis; Coffea arabica
   theobromine synthase (EC 2.1.1.159): Coffea arabica
4. S-Adenosyl-L-methionine + 7-Methylxanthine <-> S-Adenosyl-L-homocysteine + Theobromine
   caffeine synthase (EC 2.1.1.160): Camellia sinensis TCS1 (Q9FZN8); Coffea arabica
   theobromine synthase (EC 2.1.1.159): Coffea arabica MXMT1 (Q9AVJ9)
   Methyltransferases (EC 2.1.1): Camellia assamica TCS (A0A6C0WW36)